bunitrolol
Homo sapiens, Comparative Toxicogenomics Database, MeSH C084811

Interactions in context:
- bunitrolol inhibits the reaction [Nitroprusside results in increased activity of REN protein] (PMID 6113146)
